Reaction: Lipoamide + 4-Methyl-2-oxopentanoate <-> CO2 + S-(3-Methylbutanoyl)-dihydrolipoamide (SABIO-RK)